Impaired autophagy with augmented apoptosis in a Th1/Th2-imbalanced placental micromilieu is associated with spontaneous preterm birth
Impaired autophagy with augmented apoptosis in a Th1/Th2-imbalanced placental micromilieu is associated with spontaneous preterm birth. Khondoker M. Akram, et al. Front Mol Biosci. 2022;9:897228. PMC9460763, F5

A proposed hypothesis of apoptosis and autophagy interactions in preterm birth. The imbalanced BAX/BCL2 expression in the preterm villous placenta increases the release of Caspase 3 and augments intrinsic pathway of apoptosis. The upstream downregulation of IL10 may potentiate downregulation of BCL2 expression leading to BAX/BCL2 imbalance. Caspase 8 is also activated as an indicator of potential extrinsic apoptotic pathway activation. On the other hand, the downregulation of autophagy gene ATG7 results in accumulation of p62 cargo protein within the villous tissue which inhibits the net autophagy flux. The high level of p62 favours accumulation of effector caspases, including Caspase 8 and executes apoptosis. The aggregation of caspases including Caspase 3 degrades essential autophagy-associated proteins, such as Beclin 1, ATG3 and ATG7, which consequently inhibits autophagy. Calpain 1 cleaves ATG5 and Beclin 1 and facilitates accumulation of p62 resulting in net inhibition of autophagy flux. Thus, a vicious cycle may potentially be established between apoptosis and autophagy via the reciprocal stimulatory actions of caspases and p62 within the preterm villous placenta that may have a pathognomonic effect on PTB. The figure is created with BioRender.com.

Possible Homo sapiens genes, matched automatically to the figure's text: BAX, ATG3, ATG7, ATG5
Possible Mus musculus genes, matched automatically to the figure's text: Bax, Atg3, Atg7, Atg5
